Dsg1b
Organism: Mus musculus
Protein name: Desmoglein-1-beta

Receptors in cell-cell communication lists:
- Dsc3 (Desmocollin-3): listed by LIANA mouse consensus